Ankrah2021 - Genome scale metabolic model of Drosophila gut microbe Acetobacter tropicalis (BioModels MODEL2002040004): One carbon pool by folate
Organism: Acetobacter tropicalis
9 reactions and 7 genes.

1. 5 10 methylenetetrahydrofolatereductase  NADPH (MTHFR3), EC 1.5.1.20
   2 H+ + 5,10-Methylenetetrahydrofolate + NADPH => 5-Methyltetrahydrofolate + NADP+  (cytoplasm)
   Genes: AtDm6_3537

2. 5,10-methylenetetrahydrofolate reductase (NADH) (MTHFR2), EC 1.5.1.20
   2 H+ + 5,10-Methylenetetrahydrofolate + NADH => 5-Methyltetrahydrofolate + NAD+  (cytoplasm)
   Genes: AtDm6_3537

3. Methenyltetrahydrofolate cyclohydrolase (MTHFC), EC 6.3.4.3, 3.5.4.9, 1.5.1.5
   H2O + 5,10-Methenyltetrahydrofolate <=> 10-Formyltetrahydrofolate + H+  (cytoplasm)
   Genes: AtDm6_3536

4. Formyltetrahydrofolate deformylase (FTHFD), EC 3.5.1.10
   10-Formyltetrahydrofolate + H2O => Formate + H+ + 5,6,7,8-Tetrahydrofolate  (cytoplasm)
   Genes: AtDm6_0922

5. Glycine Cleavage System (GLYCL), EC 2.1.2.10
   Glycine + NAD+ + 5,6,7,8-Tetrahydrofolate => CO2 + 5,10-Methylenetetrahydrofolate + NADH + Ammonium  (cytoplasm)
   Genes: AtDm6_2598 and AtDm6_2599 and AtDm6_2600

6. Methylenetetrahydrofolate dehydrogenase (NADP) (MTHFD), EC 3.5.4.9, 1.5.1.5
   5,10-Methylenetetrahydrofolate + NADP+ <=> 5,10-Methenyltetrahydrofolate + NADPH  (cytoplasm)
   Genes: AtDm6_3536

7. Tetrahydrofolate aminomethyltransferase (THFAT), EC 2.1.2.10
   H2O + 5,10-Methenyltetrahydrofolate => 5-Formyltetrahydrofolate + H+  (cytoplasm)
   Genes: AtDm6_2600

8. 5 formethyltetrahydrofolate cyclo ligase (FTHFCL), EC 6.3.3.2
   5-Formyltetrahydrofolate + ATP => ADP + 5,10-Methenyltetrahydrofolate + Phosphate  (cytoplasm)
   Genes: AtDm6_3505
   Note: mthfs/fau/ygfA

9. Aminomethyltransferase (FOMETRi), EC 2.1.2.10
   5-Formyltetrahydrofolate + H+ => H2O + 5,10-Methenyltetrahydrofolate  (cytoplasm)
   Genes: AtDm6_2600

Genes: AtDm6_3537, AtDm6_3536, AtDm6_3505, AtDm6_2598, AtDm6_2599, AtDm6_2600, AtDm6_0922